Reactions with no subsystem in Dehalococcoides
Subsystem of Islam2010_Dehalococcoides_Metabolism (BioModels MODEL1011080003), a genome-scale metabolic model of Dehalococcoides. It holds 1 reaction.

- 0.0001 Acetyl CoA + 0.0047 Adenosylcobalamin + 0.0958 L Alanine + 0.001 AMP + 0.0552 L Arginine + 0.045 L Asparagine + 0.045 L Aspartate + 85.5 ATP + 6e-06 CoA + 0.1063 CTP + 0.0172 L Cysteine + 0.0955 dATP + 0.0847 dCTP + 0.0019 dodecanoate C120 + 0.0847 dGTP + 0.0955 dTTP + 0.0471 Fatty acid Iso C170 + 0.0491 L Glutamine + 0.0491 L Glutamate + 0.1145 Glycine + 0.0154 glycogen + 0.1586 GTP + 85.5 H2O + 0.0865 Hexadecanoate n C160 + 0.0178 L Histidine + 0.0047 Homospermidine + 0.001 Icosanoate n C200 + 0.0545 L Isoleucine + 0.0845 L Leucine + 0.064 L Lysine + 0.0288 L Methionine + 0.0022 NAD+ + 0.0001 Nicotinamide adenine dinucleotide reduced + 0.0001 NADP+ + 0.0004 Nicotinamide adenine dinucleotide phosphate reduced + 0.0376 octadecanoate n C180 + 0.0007 octadecenoate n C181 + 0.0347 L Phenylalanine + 0.0415 L Proline + 0.0262 Putrescine + 0.0405 L Serine + 3e-06 Succinyl CoA + 0.0001 5 6 7 8 Tetrahydrofolate + 0.0473 L Threonine + 0.0107 L Tryptophan + 0.0154 tetradecanoate C140 + 0.0259 L Tyrosine + 0.0985 UTP + 0.0789 L Valine -> 85.5 ADP + 85.5 H + 85.5 Phosphate in the cytosol. Dehalococcoides CBDB1 biomass demand, no gene assigned.